iso-nLc8Cer
KEGG glycan G00078
Also called: LacNAc-Lc6Cer; I-antigen; Lactoisooctaosylceramide; (Gal)4 (Glc)1 (GlcNAc)3 (Cer)1

Properties
Mass: 1420.3 (Cer)
Composition: (Gal)4 (Glc)1 (GlcNAc)3 (Cer)1

Pathways
Glycosphingolipid biosynthesis - lacto and neolacto series (map00601)
Metabolic pathways (map01100)

Networks
Blood group carbohydrate antigen biosynthesis (nt06035)

Classification
Lipids > SP  Sphingolipids > SP05 Neutral glycosphingolipids > SP0505 Galbeta1-4GlcNAcbeta1-3Galbeta1-4Glc- (Neolacto series)
Blood groups and carbohydrate antigens [br08110.html] > Ii blood group
Glycan epitopes [br08111.html]
